Pathway figure: Diagram of synthetic procedures and antitumor mechanisms of siXkr8-FNG/PhenPt
Paper: PMC12541582
Possible Homo sapiens genes, matched automatically to the figure's text: XKR8, CGAS, IRF3, TBK1
